dTDP-4-keto-6-deoxy-L-hexose 4-reductase
KEGG ortholog K13318
Symbol: eryBIV, tylCIV, tylC2
EC: 1.1.1.-

Reactions catalysed:
* dTDP-3-methyl-4-oxo-2,6-dideoxy-L-allose + NADPH + H+ <=> dTDP-L-mycarose + NADP+ (R06436)

Pathways:
* Polyketide sugar unit biosynthesis (map00523)
* Metabolic pathways (map01100)
* Biosynthesis of secondary metabolites (map01110)
* Biosynthesis of nucleotide sugars (map01250)

Modules:
* dTDP-L-mycarose biosynthesis (M00798)

References:
* Summers RG et al. Sequencing and mutagenesis of genes from the erythromycin biosynthetic gene cluster of Saccharopolyspora erythraea that are involved in L-mycarose and D-desosamine production. Microbiology 143:3251-62 (1997) PMID:9353926
* Bate N et al. The mycarose-biosynthetic genes of Streptomyces fradiae, producer of tylosin. Microbiology 146 ( Pt 1):139-46 (2000) doi:10.1099/00221287-146-1-139
* Takahashi H et al. Biosynthesis of TDP-l-mycarose: the specificity of a single enzyme governs the outcome of the pathway. J Am Chem Soc 127:9340-1 (2005) doi:10.1021/ja051409x
